Cetylpyridinium
Homo sapiens, Comparative Toxicogenomics Database, MeSH D002594

Cetylpyridinium results in increased expression of:
- MIR125B1, MIR378D1, RNA5SP295, RNU6-1062P, RNU6-1278P, RNU6-334P, RNU6-494P, RNU6-612P, UBE2E3-DT (PMID 37149095)

Cetylpyridinium results in increased expression of mRNA:
- BCRP3, HMOX1, IFNA3, LDLR, SLC7A11 (PMID 37149095)

Cetylpyridinium results in decreased expression of:
- CERNA2, MIR4661, RNU6-367P, RNU6-490P, RNU7-136P (PMID 37149095)

Cetylpyridinium results in increased cleavage of protein:
- CASP3, PARP1 (PMID 31982400)

Cetylpyridinium results in decreased expression of mRNA:
- CDC6 (PMID 36725023)
- SSX8P (PMID 37149095)

Cetylpyridinium results in decreased expression of protein:
- CDC6 (PMID 36725023)

Cetylpyridinium affects the expression of protein:
- CXCL8 (PMID 25290854)

Cetylpyridinium results in increased expression of protein:
- IL1A (PMID 25290854)

Cetylpyridinium results in increased activity of protein:
- NR1I2 (PMID 28728110)

Interactions in context:
- benzoylcarbonyl-aspartyl-glutamyl-valyl-aspartyl-fluoromethyl ketone inhibits the reaction [Cetylpyridinium results in increased cleavage of CASP3 protein] (PMID 31982400)
- 2-(4-morpholinyl)-8-phenyl-4H-1-benzopyran-4-one promotes the reaction [Cetylpyridinium results in decreased expression of CDC6 protein] (PMID 36725023)
- [Triclosan co-treated with Cetylpyridinium] inhibits the reaction [IL1B protein results in increased expression of PTGS2 mRNA] (PMID 16253096)
- [Triclosan co-treated with Cetylpyridinium] inhibits the reaction [IL1B protein results in increased secretion of Dinoprostone] (PMID 16253096)
- benzoylcarbonyl-aspartyl-glutamyl-valyl-aspartyl-fluoromethyl ketone inhibits the reaction [Cetylpyridinium results in increased cleavage of PARP1 protein] (PMID 31982400)
- [Triclosan co-treated with Cetylpyridinium] inhibits the reaction [TNF protein results in increased expression of PTGS2 mRNA] (PMID 16253096)
- [Triclosan co-treated with Cetylpyridinium] results in decreased phosphorylation of RELA protein (PMID 16253096)
- [Triclosan co-treated with Cetylpyridinium] inhibits the reaction [TNF protein results in increased secretion of Dinoprostone] (PMID 16253096)

Effects on cell and tissue processes:
- Cetylpyridinium results in decreased cell population proliferation, in Keratinocytes, Cell Line (PMID 25290854)
- Cetylpyridinium results in increased negative regulation of cell cycle, in A549 Cells (PMID 36725023)
- Acetylcysteine inhibits the reaction [Cetylpyridinium results in increased negative regulation of cell population proliferation], in A549 Cells (PMID 31982400)
- Cetylpyridinium results in increased negative regulation of cell population proliferation, in A549 Cells (PMID 31982400)
- [Cetylpyridinium results in increased negative regulation of phosphatidylinositol 3-kinase signaling] which results in decreased expression of CDC6 protein, in A549 Cells (PMID 36725023)
- benzoylcarbonyl-aspartyl-glutamyl-valyl-aspartyl-fluoromethyl ketone inhibits the reaction [Cetylpyridinium results in increased peptidase activator activity involved in apoptotic process], in A549 Cells (PMID 31982400)
- benzyloxycarbonylvalyl-alanyl-aspartyl fluoromethyl ketone inhibits the reaction [Cetylpyridinium results in increased peptidase activator activity involved in apoptotic process], in A549 Cells (PMID 31982400)
- Cetylpyridinium results in increased peptidase activator activity involved in apoptotic process, in A549 Cells (PMID 31982400)
